One subsystem of Published model T_Maritima, a genome-scale metabolic model of Thermotoga maritima MSB8: 2 reactions and 3 genes.
The model file names no subsystems; reactions are grouped by the subsystem or pathway that their identifiers have in BiGG, VMH, KEGG or MetaCyc, so a group may be only a fragment of its pathway.

1. beta-glucosidase, EC 3.2.1.21, 3.2.1.74
   cellobiose + H2O -> 2 D-Glucose  (cytoplasm)
   Genes: TM_0025 or TM_0076

2. alpha-glucosidase, EC 3.2.1.20
   H2O + Maltose -> 2 D-Glucose  (cytoplasm)
   Genes: TM_1834

Subsystem: Starch and sucrose metabolism